Organism: Brachyspira hyodysenteriae (strain ATCC 49526 / WA1)

Sub-pathway: AMP from ADP
Step 1 of 1: Adenylate kinase, gene adk (BHWA1_00949), UniProt C0R000, EC 2.7.4.3
  AMP + ATP = 2 ADP [RHEA:12973]
  Location: Cytoplasm
  Evidence for the pathway: by sequence model

Sub-pathway: AMP from adenine
Step 1 of 1: Adenine phosphoribosyltransferase, gene apt (BHWA1_02056), UniProt C0QVL4, EC 2.4.2.7
  AMP + diphosphate = 5-phospho-alpha-D-ribose 1-diphosphate + adenine [RHEA:16609]
  Location: Cytoplasm
  Evidence for the pathway: by sequence model

Pathway: AMP biosynthesis via salvage pathway (purine metabolism) in Brachyspira hyodysenteriae (strain ATCC 49526 / WA1).
